MNXR187773: costunolide synthase

Reaction: germacra-1(10),4,11(13)-trien-12-oate + Reduced flavin + O2 = Flavin + (+)-costunolide + 2 H2O
Not balanced or not checked.
Compounds:
- germacra-1(10),4,11(13)-trien-12-oate (MNXM1830; chebi:61301), C15H21O2, charge -1, SMILES C=C(C(=O)[O-])[C@H]1C/C=C(\C)CC/C=C(\C)CC1
- Reduced flavin (MNXM728242; seedM:cpd21035), C12H11N4O2*, charge 0, SMILES [*]N1C2=CC(C)=C(C)C=C2NC2C(=O)NC(=O)N=C21
- O2 (MNXM735438; chebi:15379), O2, charge 0, SMILES O=O
- Flavin (MNXM729101; seedM:cpd11630), C12H9N4O2*, charge 0, SMILES [*]N1C2=CC(C)=C(C)C=C2N=C2C(=O)NC(=O)N=C21
- (+)-costunolide (MNXM735753; chebi:3900), C15H20O2, charge 0, SMILES C=C1C(=O)O[C@@H]2/C=C(\C)CC/C=C(\C)CC[C@@H]12
- H2O (WATER; mnx:WATER), H2O, charge 0, SMILES [H]O[H]
EC numbers: 1.14.14.150 (costunolide synthase)

The same reaction in each source database:
- ModelSEED rxn48032: O2 + Germacrene A acid + Reduced flavin = 2 H2O + Costunolide + Flavin
